BioModels BIOMD0000000129: Izhikevich2004_SpikingNeurons_inhibitionInducedSpiking

Organism: Mammalia
Publication: PMID 15484883
Annotated as: GO:0019228

This a model from the article:
Which model to use for cortical spiking neurons?
Izhikevich EM. IEEE Trans Neural Netw.2004 Sep;15(5):1063-70. 15484883,
Abstract:
We discuss the biological plausibility and computational efficiency of some of the most useful models of spiking and bursting neurons. We compare their applicability to large-scale simulations of cortical neural networks.
The model is according to the paperWhich Model to Use for Cortical Spiking Neurons? Figure1(S) inhibition-induced spiking has been reproduced by MathSBML. The ODE and the parameters values are taken from the a paper Simple Model of Spiking NeuronsThe original format of the models are encoded in the MATLAB format existed in the ModelDB with Accession number 39948 Figure1 are the simulation results of the same model with different choices of parameters and different stimulus function or events.a=-0.02; b=-1; c=-60; d=8; V=-63.8; u=b*V;

Compartments: cell (size 1) GO:0005623

Rules and equations
- d(v)/dt = 0.04 * v^2 + 5 * v + 140 - u + i
- d(u)/dt = a * (b * v - u)

Parameters
a = -0.02; b = -1; c = -60; d = 8; Vthresh = 30; i = 80; v = -63.8; u = 63.8

Events
- event_0000001: when v > Vthresh, set v = c, u = u + d
- event_0000002: when time >= 50 and time <= 250, set i = 75
- event_0000003: when time >= 250, set i = 80